A compound

Properties:
* Formula: C14H12O2
* Exact mass: 212.0837
* Mol weight: 212.24

Reactions:
* this compound + NADP+ <=> Benzil + NADPH + H+ (R09932, EC 1.1.1.320)

The compound described above: (S)-Benzoin
KEGG compound C20227

Cross-references:
* PubChem: 163311970
